MNXR130764: reaction in the MetaNetX namespace

Reaction: Ser-Glu-Pro-Pro-NH2 + Succinyl-Arg-Arg-Ile-Ile-Lys-Ala- = Succinyl-Arg-Arg-Ile-Ile-Lys-Ala-Ser-Glu-Pro-Pro-NH2 + H2O
Not balanced or not checked.
Compounds:
- Ser-Glu-Pro-Pro-NH2 (MNXM163576; sabiorkM:26943)
- Succinyl-Arg-Arg-Ile-Ile-Lys-Ala- (MNXM169151; sabiorkM:26946)
- Succinyl-Arg-Arg-Ile-Ile-Lys-Ala-Ser-Glu-Pro-Pro-NH2 (MNXM169152; sabiorkM:26947)
- H2O (WATER; mnx:WATER), H2O, charge 0, SMILES [H]O[H]
EC numbers: 3.4.21

The same reaction in each source database:
- SABIO-RK 11750: H2O + Succinyl-Arg-Arg-Ile-Ile-Lys-Ala-Ser-Glu-Pro-Pro-NH2 = Ser-Glu-Pro-Pro-NH2 + Succinyl-Arg-Arg-Ile-Ile-Lys-Ala-
